Category: colorectal;endometrial;ovarian
Organism: Homo sapiens
Source: CancerGeneCensus, tumour types germline

Members (3):
1. MSH2, MSH6, PMS1